Malondialdehyde
Eremias argus, Comparative Toxicogenomics Database, MeSH D008315

Effects on cell and tissue processes:
- [cyfluthrin results in increased lipid oxidation] which results in increased abundance of Malondialdehyde, in Liver (PMID 32203733)
